4-(benzothiazol-2-yl)-4-hydroxy-2,5-cyclohexadien-1-one
Homo sapiens, Comparative Toxicogenomics Database, MeSH C471867

4-(benzothiazol-2-yl)-4-hydroxy-2,5-cyclohexadien-1-one results in increased cleavage of protein:
- CASP3 (PMID 16756956)

Effects on cell and tissue processes:
- 4-(benzothiazol-2-yl)-4-hydroxy-2,5-cyclohexadien-1-one results in increased apoptotic process, in HT29 Cells (PMID 16756956)
- 4-(benzothiazol-2-yl)-4-hydroxy-2,5-cyclohexadien-1-one results in increased apoptotic process, in Cell Line, Tumor, Breast (PMID 16756956)
- 4-(benzothiazol-2-yl)-4-hydroxy-2,5-cyclohexadien-1-one results in increased apoptotic process, in Cell Line, Tumor, Colon (PMID 16756956)
- 4-(benzothiazol-2-yl)-4-hydroxy-2,5-cyclohexadien-1-one results in decreased cell cycle, in HT29 Cells (PMID 16756956)
- 4-(benzothiazol-2-yl)-4-hydroxy-2,5-cyclohexadien-1-one results in decreased cell cycle, in Cell Line, Tumor, Breast (PMID 16756956)
- 4-(benzothiazol-2-yl)-4-hydroxy-2,5-cyclohexadien-1-one results in decreased cell cycle, in Cell Line, Tumor, Colon (PMID 16756956)
- 4-(benzothiazol-2-yl)-4-hydroxy-2,5-cyclohexadien-1-one results in decreased cell population proliferation, in Cell Line, Tumor, Breast (PMID 16756956)
- 4-(benzothiazol-2-yl)-4-hydroxy-2,5-cyclohexadien-1-one results in decreased cell population proliferation, in Cell Line, Tumor, Colon (PMID 16756956)
- Buthionine Sulfoximine promotes the reaction [4-(benzothiazol-2-yl)-4-hydroxy-2,5-cyclohexadien-1-one results in decreased cell population proliferation], in Cell Line, Tumor, Breast (PMID 16756956)
- Buthionine Sulfoximine promotes the reaction [4-(benzothiazol-2-yl)-4-hydroxy-2,5-cyclohexadien-1-one results in decreased cell population proliferation], in Cell Line, Tumor, Colon (PMID 16756956)
